GSC2 (SGD:S000003264)
Organism: Saccharomyces cerevisiae S288C
Type: Gene Ontology causal activity model

Annotated activities:
- GSC2 has 1,3-beta-D-glucan synthase activity [PMID 7649185]
- GSC2 acts in ascospore wall assembly [PMID 16116083]
- GSC2 acts in (1->3)-beta-D-glucan biosynthetic process [PMID 7565718]
Other statements:
- (1->3)-beta-D-glucan biosynthetic process
- GSC2 (located in cell periphery) [PMID 26928762]
- GSC2 (located in cellular bud neck) [PMID 26928762]
- GSC2 (located in prospore membrane) [PMID 15755916]
- GSC2 (part of 1,3-beta-D-glucan synthase complex) [PMID 7983071]